Hexestrol
Mus musculus, Comparative Toxicogenomics Database, MeSH D006589

Hexestrol results in decreased activity of protein:
- Akr1c20 (PMID 16508162)
